Anti-inflammatory mechanism of curcumin mediated by MAPK signaling pathway (Created with BioRender
Regulation mechanism of curcumin mediated inflammatory pathway and its clinical application: a review. Meihua Liu, et al. Front Pharmacol. 2025;16(NA). PMC12405209, F3

The anti-inflammatory mechanism of curcumin mediated by MAPK signaling pathway (Created with BioRender.com)

Candidate Homo sapiens genes, from OCR of the figure and alias matching: ASD1, SKP1
